# S-adenosyl-L-methionine:6-demethylmitomycin-A 6-O-methyltransferase
KEGG reaction R11191

Equation:
S-Adenosyl-L-methionine + 7-Demethylmitomycin A <=> S-Adenosyl-L-homocysteine + Mitomycin A

Compounds:
  S-Adenosyl-L-methionine (C00019, C15H22N6O5S)
  S-Adenosyl-L-homocysteine (C00021, C14H20N6O5S)
  Mitomycin A (C21161, C16H19N3O6)
  7-Demethylmitomycin A (C21163, C15H17N3O6)

Substrate-product pairs:
  S-Adenosyl-L-methionine / S-Adenosyl-L-homocysteine (RC00003)
  Mitomycin A / 7-Demethylmitomycin A (RC01895)

Enzymes:
  mitomycin 6-O-methyltransferase (EC 2.1.1.316)

Cross-references:
  RHEA: 45107
